Organism: Enterobacteriales
Source: RegPrecise 3
Regulator type: Transcription factor
Regulation mode: repressor
Genomes: Salmonella typhimurium LT2 (2 genes); Erwinia carotovora subsp. atroseptica SCRI1043 (5 genes); Klebsiella pneumoniae subsp. pneumoniae MGH 78578 (3 genes); Citrobacter koseri ATCC BAA-895 (7 genes); Serratia proteamaculans 568 (5 genes); Enterobacter sp. 638 (4 genes); Escherichia coli str. K-12 substr. MG1655 (2 genes)
Most common sites: TATACTTGTATGGTAGTAGC, TATACTTGTATGGTAGTCAG, TCTTCTTGTATGGTAGTTGA, CATACTTGTATGGTAATAAA, TACACTTGTATGGTAGTAGA, TATACTTGTATGGTAGTAGT

Regulated gene orthologs, most conserved first:
- rspB (L-gulonate dehydrogenase, COG1063 family): 7 of 7 genomes (STM1506, ECA0918, KPN_03621, CKO_01574, Spro_3564, Ent638_1933, b1580)
- rspA (D-mannonate dehydratase (EC 4.2.1.8), COG4948 family): 6 of 7 genomes (STM1505, ECA0917, CKO_01575, Spro_3563, Ent638_1932, b1581)
- rspC (Putative gulonate transporter, MFS superfamily, COG2271 family): 5 of 7 genomes (ECA0919, KPN_03622, CKO_01573, Spro_3565, Ent638_1934)
- rspD (D-mannonate oxidoreductase (EC 1.1.1.57)): 5 of 7 genomes (ECA0920, KPN_01587, CKO_03733, Spro_3566, Ent638_1935)
- rspR (Transcriptional regulator for L-gulonate utilization, GntR family): 2 of 7 genomes (ECA0921, Spro_3567)
- uxaC2 (Uronate isomerase (EC 5.3.1.12)): 1 of 7 genomes (CKO_03735)
- COG2211 (Oligogalacturonide transporter): 1 of 7 genomes (CKO_03734)

Regulog: RspR - Enterobacteriales
Biological process: L-gulonate utilization
Effector: L-gulonate; D-mannonate
Regulator family: GntR/Others
